Organism: Saccharolobus solfataricus (strain ATCC 35092 / DSM 1617 / JCM 11322 / P2) (Sulfolobus solfataricus)

Sub-pathway: spermidine from putrescine
Step 1 of 1: Polyamine aminopropyltransferase, gene speE (SSO0757), UniProt Q9UXE4, EC 2.5.1.23, 2.5.1.126, 2.5.1.16, 2.5.1.79
  S-adenosyl 3-(methylsulfanyl)propylamine + putrescine = S-methyl-5'-thioadenosine + spermidine + H(+) [RHEA:12721] PMID:3096734
  S-adenosyl 3-(methylsulfanyl)propylamine + propane-1,3-diamine = norspermidine + S-methyl-5'-thioadenosine + H(+) [RHEA:23244] PMID:3096734
  norspermidine + S-adenosyl 3-(methylsulfanyl)propylamine = norspermine + S-methyl-5'-thioadenosine + H(+) [RHEA:42864] PMID:3096734
  S-adenosyl 3-(methylsulfanyl)propylamine + spermidine = thermospermine + S-methyl-5'-thioadenosine + H(+) [RHEA:30515] PMID:3096734
  Regulation: Competitively inhibited by 5-methylthioadenosine, 5-methylthiotubercidin, S-adenosyl(5)-3-thiopropylamine and S-adenosyl-3-thio-l,8-diaminooctane.
  Location: Cytoplasm
  Evidence for the pathway: by sequence model

Pathway: spermidine biosynthesis (amine and polyamine biosynthesis) in Saccharolobus solfataricus (strain ATCC 35092 / DSM 1617 / JCM 11322 / P2) (Sulfolobus solfataricus).
